hsa-miR-499b-3p
Mus musculus, miRTarBase

Content: experimentally tested microRNA to target interactions; genes are those of the organism named

Weak evidence from HITS-CLIP聽, PMID 24038734 (1):
- Map4 (microtubule-associated protein 4)
